Organism: Coxiella burnetii (strain CbuG_Q212) (Coxiella burnetii (strain Q212))

Sub-pathway: D-glycero-alpha-D-manno-heptose 7-phosphate and D-glycero-beta-D-manno-heptose 7-phosphate from sedoheptulose 7-phosphate
Step 1 of 1: Phosphoheptose isomerase, gene gmhA (CbuG_0124), UniProt B6J2U5, EC 5.3.1.28
  2 D-sedoheptulose 7-phosphate = D-glycero-alpha-D-manno-heptose 7-phosphate + D-glycero-beta-D-manno-heptose 7-phosphate [RHEA:27489]
  Cofactors: Zn(2+)
  Location: Cytoplasm
  Evidence for the pathway: by sequence model

Pathway: D-glycero-D-manno-heptose 7-phosphate biosynthesis (carbohydrate biosynthesis) in Coxiella burnetii (strain CbuG_Q212) (Coxiella burnetii (strain Q212)).
